OptFlux repository model iYali4: Cysteine and methionine metabolism, one carbon pool by folate
Organism: Yarrowia lipolytica CLIB122
1 reaction and 1 gene.

- 5-methyltetrahydrofolate_C20H25N7O6 + L-homocysteine_C4H9NO2S -> H+_p+1 + L-methionine_C5H11NO2S + THF_C19H23N7O6 in the cytoplasm. methionine synthase (EC 2.1.1.13), encoded by YALI0E12683g.